iEcDH1_1363: Methylglyoxal Metabolism
Organism: Escherichia coli DH1
9 reactions and 8 genes.
The model file names no subsystems; reactions are grouped by the subsystem or pathway that their identifiers have in BiGG, VMH, KEGG or MetaCyc, so a group may be only a fragment of its pathway.

reaction | equation | compartment | EC | gene rule | PMID
Aminoacetone:oxygen oxidoreductase(deaminating)(flavin-containing) | Aminoacetone + H2O + O2 => Hydrogen peroxide + Methylglyoxal + Ammonium | cytosol | 1.4.3.4, 1.4.3.21, 1.4.3.6 | - | -
Aldose reductase (methylglyoxal) | H+ + Methylglyoxal + NADPH => Acetol cytosol + NADP+ | cytosol | 1.1.1.- | EcDH1_0687 or EcDH1_3401 or EcDH1_1861 or EcDH1_0696 | -
Glyoxalase III | H2O + Methylglyoxal => H+ + D-Lactate | cytosol | 4.2.1.130 | - | -
D-Lactaldehyde:NAD+ 1-oxidoreductase | H+ + Methylglyoxal + NADH => D-Lactaldehyde + NAD+ | cytosol | 1.1.1.79, 1.1.1.78 | EcDH1_4040 | -
Lacaldehyde reductase (R-propane-1,2-diol forming) | H+ + D-Lactaldehyde + NADH <=> (R)-Propane-1,2-diol + NAD+ | cytosol | 1.1.1.77 | - | -
L-Lactaldehyde:NADP+ 1-oxidoreductase | H+ + Methylglyoxal + NADPH => L-Lactaldehyde + NADP+ | cytosol | 1.1.1.283, 1.2.1.49 | - | -
Lactoylglutathione lyase | Reduced glutathione + Methylglyoxal => (R)-S-Lactoylglutathione | cytosol | 4.4.1.5 | EcDH1_1989 | -
Hydroxyacylglutathione hydrolase | H2O + (R)-S-Lactoylglutathione => Reduced glutathione + H+ + D-Lactate | cytosol | 3.1.2.6 | EcDH1_3396 | -
Methylglyoxal synthase | Dihydroxyacetone phosphate => Methylglyoxal + Phosphate | cytosol | 4.2.3.3 | EcDH1_2680 | -